2-(4-morpholinyl)-8-phenyl-4H-1-benzopyran-4-one
Cavia, Comparative Toxicogenomics Database, MeSH C085911

2-(4-morpholinyl)-8-phenyl-4H-1-benzopyran-4-one results in decreased activity of protein:
- ITPR1 (PMID 16278292)
